Organism: Homo sapiens
Category: Metabolite Pathway / Metabolic

Description
Phosphatidylethanolamines (PE) are a class of phospholipids that incorporate a phosphoric acid headgroup into a diacylglycerol backbone. They are the second most abundant phospholipid in eukaryotic cell membranes, and contrary to phosphatidylcholine, it is concentrated with phosphatidylserine in the cell membrane's inner leaflet. In Homo sapiens, there exist two phosphatidylethanolamine biosynthesis pathways. In the visualization, all enzymes that are dark green in colour are membrane-localized. The first pathway synthesizes phosphatidylethanolamine from ethanolamine via the Kennedy pathway. First, the cytosol-localized enzyme choline/ethanolamine kinase catalyzes the conversion of choline into phosphocholine. Second, choline-phosphate cytidylyltransferase, localized to the endoplasmic reticulum membrane, catalyzes the conversion of phosphocholine to CDP-choline. Last, choline/ethanolaminephosphotransferase catalyzes phosphatidylcholine biosynthesis from CDP-choline. It requires either magnesium or manganese ions as cofactors. Phosphatidylethanolamine is also synthesized from phosphatidylserine at the mitochondrial inner membrane by phosphatidylserine decarboxylase. Phosphatidylserine, itself, is synthesized using a base-exchange reaction with phosphatidylcholine. This reaction is catalyzed by phosphatidylserine synthase which is located in the endoplasmic reticulum membrane.

Proteins
Phosphatidylserine synthase 1 (PTDSS1, P48651); Phosphatidylserine decarboxylase proenzyme (PISD, Q9UG56); Ethanolamine-phosphate cytidylyltransferase (PCYT2, Q99447); Choline/ethanolaminephosphotransferase 1 (CEPT1, Q9Y6K0); Choline kinase alpha (CHKA, P35790)

Metabolites
Adenosine diphosphate; Adenosine triphosphate; CDP-Ethanolamine; Carbon dioxide; Choline; Cytidine monophosphate; Cytidine triphosphate; DG(9M5/13M5/0:0); Ethanolamine; Hydrogen Ion; L-Serine; O-Phosphoethanolamine; PC(9M5/13M5); PE(9M5/13M5); PS(9M5/13M5); Pyrophosphate

Reactions
1. PC(9M5/13M5) + L-Serine => PS(9M5/13M5) + Choline; catalyst: Phosphatidylserine synthase 1 (PTDSS1); EC 2.7.8.-
2. PS(9M5/13M5) => Carbon dioxide + PE(9M5/13M5); catalyst: Phosphatidylserine decarboxylase proenzyme (PISD)
3. Ethanolamine + Adenosine triphosphate => Adenosine diphosphate + Hydrogen Ion + O-Phosphoethanolamine; catalyst: Choline kinase alpha (CHKA); EC 2.7.1.82
4. Cytidine triphosphate + O-Phosphoethanolamine => CDP-Ethanolamine + Pyrophosphate; catalyst: Ethanolamine-phosphate cytidylyltransferase (PCYT2); EC 2.7.7.14
5. CDP-Ethanolamine + DG(9M5/13M5/0:0) => Cytidine monophosphate + PE(9M5/13M5); catalyst: Choline/ethanolaminephosphotransferase 1 (CEPT1)

Linked pathways
Phosphatidylcholine Biosynthesis via PC(9M5/13M5)

References
PMID 22791820, PMID 10893425, PMID 19915674, PMID 1618328, PMID 16554811, PMID 15489334, PMID 9083101, PMID 14702039

Pathway: Phosphatidylethanolamine Biosynthesis PE(9M5/13M5) (SMP0030401, PW031283)